Piroheptine (INN)
KEGG drug D08395

## Properties
* Formula: C22H25N
* Exact mass: 303.1987
* Mol weight: 303.44

## Efficacy
* Antiparkinsonian, Muscarinic acetylcholine receptor antagonist

## Pathways of the targets
* Neuroactive ligand-receptor interaction (hsa04080)
* Cholinergic synapse (hsa04725)

## Class
* Neuropsychiatric agent
* DG01491  Muscarinic cholinergic receptor antagonist
* DG01745  Anticholinergic antiparkinson agent
* DG01967  Antiparkinson agent

## Classification
* Drug groups > Neuropsychiatric agent > DG01491  Muscarinic cholinergic receptor antagonist > DG01745  Anticholinergic antiparkinson agent > DG01272  Piroheptine
* Drug groups > Neuropsychiatric agent > DG01967  Antiparkinson agent > DG01272  Piroheptine
* Target-based classification of drugs > G Protein-coupled receptors > Rhodopsin family > Acetylcholine (muscarinic) > CHRM

## Comment
* Chemical structure group: DG01272

## Cross-references
* CAS: 16378-21-5
* PubChem: 96025081
* ChEBI: 135287
* LigandBox: D08395
